Pathway figure: Cell Signaling Pathways Involved in Hematopoietic Stem Cell Specification
Paper: Cell Signaling Pathways Involved in Hematopoietic Stem Cell Specification. Albert Kim, et al. Exp Cell Res. ;329(2):227-233. PMC4293272, F2
Text mining of the figure suggests these Danio rerio genes: wnt16, notchl, smad1, smad5, ctnnb1, bmp4
Text mining of the figure suggests these Homo sapiens genes: WNT16, NOTCH1, SMAD1, SMAD5, CTNNB1, VEGFA, BMP4
Text mining of the figure suggests these Mus musculus genes: Wnt16, Notch1, Smad1, Smad5, Ctnnb1, Vegfa, Bmp4

Caption: A virtual cross section through the vertebrate embryo (zebrafish) with Bmp (A), Hedgehog (B), Vegf (C), Notch (D), non-canonical Wnt/Notch (E), and canonical Wnt signaling requirements depicted (F). Genes required for HSC emergence are annotated, including their anatomical site of expression and known epistasis within each pathway. Species is indicated in instances where gene function has only been identified in mouse (M), Xenopus (X), or zebrafish (Z). Solid lines indicate that there is evidence for a genetic relationship between proteins, while dotted lines indicate uninvestigated but plausible relationships.
